aphidicolin glycinate
Homo sapiens, Comparative Toxicogenomics Database, MeSH C068151

Interactions in context:
- TIMP3 gene modified form results in decreased susceptibility to aphidicolin glycinate (PMID 18202788)
